UDP-N-acetyl-alpha-D-glucosamine biosynthesis in Burkholderia multivorans (strain ATCC 17616 / 249)

Class: Nucleotide-sugar biosynthesis

Sub-pathway: N-acetyl-alpha-D-glucosamine 1-phosphate from alpha-D-glucosamine 6-phosphate (route II)
Step 2 of 2: Bifunctional protein GlmU, gene glmU (Bmul_2976), UniProt A9AKB1, EC 2.7.7.23, 2.3.1.157
  alpha-D-glucosamine 1-phosphate + acetyl-CoA = N-acetyl-alpha-D-glucosamine 1-phosphate + CoA + H(+) [RHEA:13725]
  N-acetyl-alpha-D-glucosamine 1-phosphate + UTP + H(+) = UDP-N-acetyl-alpha-D-glucosamine + diphosphate [RHEA:13509]
  Cofactors: Mg(2+)
  Location: Cytoplasm
  Evidence for the pathway: by sequence model

Sub-pathway: UDP-N-acetyl-alpha-D-glucosamine from N-acetyl-alpha-D-glucosamine 1-phosphate
Step 1 of 1: Bifunctional protein GlmU, gene glmU (Bmul_2976), UniProt A9AKB1, EC 2.7.7.23, 2.3.1.157
  alpha-D-glucosamine 1-phosphate + acetyl-CoA = N-acetyl-alpha-D-glucosamine 1-phosphate + CoA + H(+) [RHEA:13725]
  N-acetyl-alpha-D-glucosamine 1-phosphate + UTP + H(+) = UDP-N-acetyl-alpha-D-glucosamine + diphosphate [RHEA:13509]
  Cofactors: Mg(2+)
  Location: Cytoplasm
  Function: Catalyzes the last two sequential reactions in the de novo biosynthetic pathway for UDP-N-acetylglucosamine (UDP-GlcNAc). The C-terminal domain catalyzes the transfer of acetyl group from acetyl coenzyme A to glucosamine-1-phosphate (GlcN-1-P) to produce N-acetylglucosamine-1-phosphate (GlcNAc-1-P), which is converted into UDP-GlcNAc by the transfer of uridine 5-monophosphate (from uridine 5-triphosphate), a reaction catalyzed by the N-terminal domain.
  Evidence for the pathway: by sequence model
